# BARX2
Organism: Homo sapiens
Identifier: Q9UMQ3
Protein name: Homeobox protein BarH-like 2

Regulation collected from pathway and interaction resources:
1. ATM (Serine-protein kinase ATM) acts on BARX2 [SPIKE; PMID 17525332]
2. FOXP3 (Forkhead box protein P3) regulates transcription of BARX2 [HTRIdb; PMID 20554955]
3. MEF2A (Myocyte-specific enhancer factor 2A) induces transcription of BARX2 [NTNU.Curated; PMID 12486129]
4. MYOD1 (Myoblast determination protein 1) induces transcription of BARX2 [ExTRI, NTNU.Curated; PMID 12486129]
5. MYOG (Myogenin) induces transcription of BARX2 [ExTRI, NTNU.Curated; PMID 12486129]
6. SRF (Serum response factor) induces transcription of BARX2 [ExTRI, NTNU.Curated; PMID 12486129]

Intercellular roles and location: intracellular